MNXR194717: peroxidase

Reaction: 2 4-Methoxyphenol + H2O2 = 2 4-Methoxyphenoxy radical + 2 H2O
Not balanced or not checked.
Compounds:
- 4-Methoxyphenol (MNXM1099593; sabiorkM:26556)
- H2O2 (MNXM732620; chebi:16240), H2O2, charge 0, SMILES [H]OO[H]
- 4-Methoxyphenoxy radical (MNXM1137152; sabiorkM:26555)
- H2O (WATER; mnx:WATER), H2O, charge 0, SMILES [H]O[H]
EC numbers: 1.11.1.7 (peroxidase)

The same reaction in each source database:
- SABIO-RK 11438: H2O2 + 2 4-Methoxyphenol = 2 H2O + 2 4-Methoxyphenoxy radical
